Text mining of the figure suggests these Homo sapiens genes: SIRT1, CBS, CTH, SLC2A1, PPARGC1A, NFKB1, TP53, TP63, TP73, ATP8A2

Caption: Role of exercise-mediated increase in Sirt1 in amelioration of DN. Exercise training impedes the downregulation of cystathionine-β-synthase (CBS) and cystathionine-γ-lyase (CSE) and restores renal H2S production in DN mice, which enhances renal Sirt1 expression and is accompanied by inhibition of the p53-mediated pro-apoptotic pathway. At the same time, Sirt1 stimulates mitochondrial biogenesis through deacetylation and activation of PGC1-α. Sirt1 can also exert anti-inflammatory effects by deacetylating the p65 subunit, thereby inhibiting the activation of the NF-κB signaling pathway. The upward red arrow means up-regulation of expression. Created with BioRender.com, accessed on 12 March 2024.
Paper: Exercise in Diabetic Nephropathy: Protective Effects and Molecular Mechanism. Ruo-Ying Li, et al. Int J Mol Sci. 2024 Apr;25(7):3605. PMC11012151, F4
Pathway figure: Exercise in Diabetic Nephropathy: Protective Effects and Molecular Mechanism
